# Ntrk3
Organism: Mus musculus
Protein name: NT-3 growth factor receptor

Receptors in cell-cell communication lists:
1. Ptprs (Receptor-type tyrosine-protein phosphatase S): listed by ConnectomeDB2025, LIANA mouse consensus; PMID 21262467
2. Ptprf (Receptor-type tyrosine-protein phosphatase F): listed by LIANA mouse consensus